Yi-Gan San
Rattus norvegicus, Comparative Toxicogenomics Database, MeSH C524644

Interactions in context:
- Yi-Gan San promotes the reaction [Glutamic Acid results in increased expression of SLC3A2 mRNA] (PMID 25551766)
- Yi-Gan San promotes the reaction [Glutamic Acid results in increased expression of SLC7A11 mRNA] (PMID 25551766)

Effects on cell and tissue processes:
- 4-carboxyphenylglycine inhibits the reaction [Yi-Gan San inhibits the reaction [Glutamic Acid results in increased cell death]], in PC12 Cells (PMID 25551766)
- geissoschizine methylether inhibits the reaction [Yi-Gan San inhibits the reaction [Glutamic Acid results in increased cell death]], in PC12 Cells (PMID 25551766)
- hirsuteine inhibits the reaction [Yi-Gan San inhibits the reaction [Glutamic Acid results in increased cell death]], in PC12 Cells (PMID 25551766)
- hirsutine inhibits the reaction [Yi-Gan San inhibits the reaction [Glutamic Acid results in increased cell death]], in PC12 Cells (PMID 25551766)
- procyanidin B1 inhibits the reaction [Yi-Gan San inhibits the reaction [Glutamic Acid results in increased cell death]], in PC12 Cells (PMID 25551766)
- Yi-Gan San inhibits the reaction [Glutamic Acid results in increased cell death], in PC12 Cells (PMID 25551766)
